Shprh (MGI:MGI:1917581)
Organism: Mus musculus
Type: Gene Ontology causal activity model

Annotated activities:
- Shprh acts causally upstream of or within DNA damage response [sequence orthology: PMID 25023518]
- Shprh has ubiquitin protein ligase binding [sequence orthology: PMID 25023518]
Other statements:
- Shprh has no recorded location [no data found: GO_REF:0000015]